dihydrogeranylgeranyl-bacteriopheophytin (cpd25564) in ModelSEED biochemistry

formula C55H73N4O6, charge 1, mass 883.0; SMILES CCC1c2cc3[nH]c4c(c3C)C(=O)C(C(=O)OC)c4c3nc(cc4[nH]c(cc([nH+]2)C1C)c(C(C)=O)c4C)[C@@H](C)[C@@H]3CCC(=O)OC/C=C(\C)CCC[C@H](C)CC/C=C(\C)CCC=C(C)C; InChIKey CZTZVLUTCHMQIO-ZAKOCPOSSA-O

Synonyms: dihydrogeranylgeranyl bacteriopheophytin

MetaCyc CPD-9099

Formed in:
- NADPH + H+ + geranylgeranyl-bacteriopheophytin <=> NADP + dihydrogeranylgeranyl-bacteriopheophytin (rxn25157)
Consumed in:
- NADPH + H+ + dihydrogeranylgeranyl-bacteriopheophytin <=> NADP + tetrahydrogeranylgeranyl-bacteriopheophytin (rxn25158)